# Pcdhgb7
Organism: Mus musculus

Ligands in cell-cell communication lists:
- Pcdhgb7: listed by CellChatDB v2, ConnectomeDB2025; PCDH signalling; cell-cell contact; PMID 35253643, 32694982, 25171406